phenol 2-monooxygenase (NADPH)
EC 1.14.13.7
Class: Oxidoreductases > Acting on paired donors, with incorporation or reduction of molecular oxygen > With NADH or NADPH as one donor, and incorporation of one atom of oxygen into the other donor
Systematic name: phenol,NADPH:oxygen oxidoreductase (2-hydroxylating)
Also called: phenol hydroxylase; phenol o-hydroxylase

## Reaction
- phenol + NADPH + H+ + O2 = catechol + NADP+ + H2O

## Reactions in KEGG
- 3-Cresol + Oxygen + NADPH + H+ <=> 2,3-Dihydroxytoluene + NADP+ + H2O (R03566)
- 4-Cresol + Oxygen + NADPH + H+ <=> 4-Methylcatechol + NADP+ + H2O (R03568)
- Phenol + Oxygen + NADPH + H+ <=> Catechol + NADP+ + H2O (R00815)

## Substrates
- phenol; NADPH; H+; O2

## Products
- catechol; NADP+; H2O

## Pathways
- Toluene degradation (map00623)
- Aminobenzoate degradation (map00627)
- Microbial metabolism in diverse environments (map01120)

## Comment
- A flavoprotein (FAD). The enzyme from the fungus Trichosporon cutaneum has a broad substrate specificity, and has been reported to catalyse the hydroxylation of a variety of substituted phenols, such as fluoro-, chloro-, amino- and methyl-phenols and also dihydroxybenzenes. cf. EC 1.14.14.20, phenol 2-monooxygenase (FADH2).

## Orthologs
- phenol 2-monooxygenase (NADPH) (K03380)

## History
- EC 1.14.13.7 created 1972, modified 2011, modified 2016

## References
- NAKAGAWA H and TAKEDA Y. Phenol hydroxylase. Biochim Biophys Acta 62:423-6 (1962) PMID:14478080
- Neujahr HY and Gaal A. Phenol hydroxylase from yeast. Purification and properties of the enzyme from Trichosporon cutaneum. Eur J Biochem 35:386-400 (1973) PMID:4146224
- Neujahr HY and Gaal A. Phenol hydroxylase from yeast. Sulfhydryl groups in phenol hydroxylase from Trichosporon cutaneum. Eur J Biochem 58:351-7 (1975) PMID:810352
